A pathway in Bos taurus.

Interactions (the order is not curated; it follows the arrows of the diagram):
1. C1R (LOC112446756) leads to C1 complex (with (C1QB, C1QA, C1QC), C1S)
2. C1 complex leads to (C4B, C4A (C4B)) (inhibited by CD55)
3. MASP1 leads to C4A (C4B)
4. MASP1 leads to C2
5. C2 leads to C3
6. C3 leads to C5
7. C5 leads to C6
8. C6 leads to C7
9. C7 leads to (C8A, C8B)
10. (C8A, C8B) leads to C9
11. C4B leads to C2
12. H₂O leads to Ions (dashed line)
13. Ions leads to H₂O (dashed line)

Genes and proteins (16): C1S, C1QB, LOC112446756, C1QA, C1QC, C8A, MASP1, C2, C3, C9, C8B, C6, C4B, CD55, C7, C5

Metabolites: H₂O (HMDB0002111)

Pathway name: Complement activation, classical pathway
Organism: Bos taurus. WikiPathways WP977.
This pathway was inferred from Homo sapiens pathway WP545 with a 100.0% conversion rate.
Classified as: immune response pathway; innate immune response pathway; classical complement pathway

The complement system is a biochemical cascade that helps, or complements, the ability of antibodies to clear pathogens from an organism. It is part of the immune system called the innate immune system that is not adaptable and does not change over the course of an individual's lifetime. However, it can be recruited and brought into action by the adaptive immune system. The Classical pathway of activation of the complement system is a group of blood proteins that mediate the specific antibody response. [source: Wikipedia]

The Classical pathway begins with circulating C1Q binding to an antigen on the surface of a pathogen, which goes on to active and recruit 2 copies of each C1R and C1S, forming a C1 complex. The activated C1 complex cleaves C2 and C4. Activated cleavage products C2A and C4B combine to form  C3 convertase, which cleaves C3. The cleavage product C3B joins the complex to form C5 convertase, which cleaves C5. The cleavage product C5B joins C6, C7, C8 and multiple copies of C9 to form the Membrane Attack Complex, which forms a channel for water to flood into the target cell, leading to osmotic lysis. The Decay accelerating factor (DAF) inhibits C3 convertase.

The Lectin pathway involves mannose-binding lectin (MBL) binding the surface of the pathogen instead of C1Q. MBL-associated serine proteases MASP1 and MASP1 can cleave C2 and C4 in place of the C1 complex, leading to the formation of C3 convertase and the subsequent cascade.

The Alternative pathway relies on the spontaneous hydrolysis of C3 and the cleavage of factor B (CFB) by factor D (CFD), which form an alternative C3 convertase stabilized by factor P (CFP). Additional copies of the cleavage product C3B are recruited to the complex, resulting in an alternative C5 convertase, which cleaves C5 and contributes C5B to the formation of the Membrane Attack Complex.

Diagram labels: antigen/antibody complex; Cytoplasm; aggregated IgG, IgM-antigen complex, polyanions, RNA, DNA lipopolysaccharides; Complex Formation
Notes on components:
- C1QA: update: C1QA HUMAN
- C1QC: update C1QC HUMAN
References:
- Brook E et al. (2005) Opportunities for new therapies based on the natural regulators of complement activation. Ann N Y Acad Sci. PMID 16387686